One subsystem of iECED1_1282, a genome-scale metabolic model of Escherichia coli ED1a: 46 reactions and 23 genes.

1. 1,4-alpha-D-glucan transport via diffusion (extracellular to periplasm) irreversible, EC 2.4.1.161
   1,4-alpha-D-glucan [extracellular space] → 1,4-alpha-D-glucan [periplasm]
   Genes: lamB

2. N-acetylneuraminate transport via diffusion (extracellular to periplasm)
   N-Acetylneuraminate [extracellular space] ⇌ N-Acetylneuraminate [periplasm]
   Genes: yjhA or ompF or ompC

3. Adenosine transport via diffusion (extracellular to periplasm)
   Adenosine [extracellular space] ⇌ Adenosine [periplasm]
   Genes: tsx

4. Aerobactin secretion (to extracellular)
   Aerobactin minus Fe3 [periplasm] + H+ [periplasm] → Aerobactin minus Fe3 [extracellular space] + H+ [cytosol]

5. Aerobactin transport via ton system (extracellular)
   Aerobactin [extracellular space] + H+ [periplasm] → Aerobactin [periplasm] + H+ [cytosol]

6. Chloramphenicol transport via TolC system
   Chloramphenicol [periplasm] + H+ [periplasm] → Chloramphenicol [extracellular space] + H+ [cytosol]
   Genes: acrA and acrD and tolC

7. Coprogen transport via ton system (extracellular)
   Coprogen [extracellular space] + H+ [periplasm] → Coprogen [periplasm] + H+ [cytosol]
   Genes: fhuE and (tonB and exbD and exbB)

8. Copper transport out via proton antiport
   Cu+ [cytosol] + H+ [extracellular space] → Cu+ [extracellular space] + H+ [cytosol]
   Genes: cusC and cusF and cusB and cusA

9. Doxorubicin transport via TolC system
   Doxorubicin [periplasm] + H+ [periplasm] → Doxorubicin [extracellular space] + H+ [cytosol]
   Genes: acrA and acrD and tolC

10. Deoxyuridine transport via diffusion (extracellular to periplasm)
   Deoxyuridine [extracellular space] ⇌ Deoxyuridine [periplasm]
   Genes: tsx

11. Deoxyadenosine transport via diffusion (extracellular to periplasm)
   Deoxyadenosine [extracellular space] ⇌ Deoxyadenosine [periplasm]
   Genes: tsx

12. Deoxycytidine transport via diffusion (extracellular to periplasm)
   Deoxycytidine [extracellular space] ⇌ Deoxycytidine [periplasm]
   Genes: tsx

13. Ferric-dicitrate transport via ton system (extracellular)
   Fe(III)dicitrate [extracellular space] + H+ [periplasm] → Fe(III)dicitrate [periplasm] + H+ [cytosol]
   Genes: fecA and (tonB and exbD and exbB)

14. Fatty acid (dodecanoate) transport via facilitated irreversible diffusion (extracellular to periplasm)
   Dodecanoate (n-C12:0) [extracellular space] → Dodecanoate (n-C12:0) [periplasm]
   Genes: fadL

15. Ferric 2,3-dihydroxybenzoylserine transport via ton system (extracellular)
   Ferric 2,3-dihydroxybenzoylserine [extracellular space] + H+ [periplasm] → Ferric 2,3-dihydroxybenzoylserine [periplasm] + H+ [cytosol]
   Genes: (fiu and (tonB and exbD and exbB)) or (cirA and (tonB and exbD and exbB))

16. Fe(III)hydroxamine transport via ton system (extracellular)
   Fe(III)hydroxamate [extracellular space] + H+ [periplasm] → Fe(III)hydroxamate [periplasm] + H+ [cytosol]
   Genes: fhuA and (tonB and exbD and exbB)

17. Ferrichrome transport via ton system (extracellular)
   Ferrichrome [extracellular space] + H+ [periplasm] → Ferrichrome [periplasm] + H+ [cytosol]
   Genes: fhuA and (tonB and exbD and exbB)

18. Fusidic acid transport via TolC system
   Fusidic acid [periplasm] + H+ [periplasm] → Fusidic acid [extracellular space] + H+ [cytosol]
   Genes: acrA and acrD and tolC

19. Ferroxamine transport via ton system (extracellular)
   Generic ferrioxamine-Fe-III [extracellular space] + H+ [periplasm] → Generic ferrioxamine-Fe-III [periplasm] + H+ [cytosol]
   Genes: fhuA and (tonB and exbD and exbB)

20. Glucose transport via diffusion (extracellular to periplasm)
   D-Glucose [extracellular space] → D-Glucose [periplasm]
   Genes: lamB

21. Hexadecanoate transport via facilitated irreversible diffusion (extracellular to periplasm)
   Hexadecanoate (n-C16:0) [extracellular space] → Hexadecanoate (n-C16:0) [periplasm]
   Genes: fadL

22. Hexadecenoate transport via facilitated irreversible diffusion (extracellular to periplasm)
   Hexadecenoate (n-C16:1) [extracellular space] → Hexadecenoate (n-C16:1) [periplasm]
   Genes: fadL

23. Guanine transport via diffusion (extracellular to periplasm)
   Guanine [extracellular space] ⇌ Guanine [periplasm]
   Genes: tsx

24. Inosine transport via diffusion (extracellular to periplasm)
   Inosine [extracellular space] ⇌ Inosine [periplasm]
   Genes: tsx

25. Maltohexaose transport via diffusion (extracellular to periplasm) irreversible
   Maltohexaose [extracellular space] → Maltohexaose [periplasm]
   Genes: lamB

26. MaltopentaoseMaltotriose transport via diffusion (extracellular to periplasm) irreversible
   Maltopentaose [extracellular space] → Maltopentaose [periplasm]
   Genes: lamB

27. Maltotriose transport via diffusion (extracellular to periplasm) irreversible
   Maltotriose [extracellular space] → Maltotriose [periplasm]
   Genes: lamB

28. MaltotetraoseMaltotriose transport via diffusion (extracellular to periplasm) irreversible
   Maltotetraose [extracellular space] → Maltotetraose [periplasm]
   Genes: lamB

29. MaltoseMaltotriose transport via diffusion (extracellular to periplasm) irreversible
   Maltose [extracellular space] → Maltose [periplasm]
   Genes: lamB

30. Minocycline transport via TolC system
   H+ [periplasm] + Minocycline [periplasm] → H+ [cytosol] + Minocycline [extracellular space]
   Genes: acrA and acrD and tolC

31. Myo-inositol phosphate transport via diffusion (extracellular to periplasm)
   Myo-Inositol hexakisphosphate [extracellular space] → Myo-Inositol hexakisphosphate [periplasm]

32. Octadecanoate transport via facilitated irreversible diffusion (extracellular to periplasm)
   Octadecanoate (n-C18:0) [extracellular space] → Octadecanoate (n-C18:0) [periplasm]
   Genes: fadL

33. Octadecenoate (n-C18:1) transport via facilitated irreversible diffusion (extracellular to periplasm)
   Octadecenoate (n-C18:1) [extracellular space] → Octadecenoate (n-C18:1) [periplasm]
   Genes: fadL

34. Protoheme transport irreversible out via diffusion (periplasm to extracellular)
   Protoheme [periplasm] → Protoheme [extracellular space]

35. Tetradecanoate transport via facilitated irreversible diffusion (extracellular to periplasm)
   Tetradecanoate (n-C14:0) [extracellular space] → Tetradecanoate (n-C14:0) [periplasm]
   Genes: fadL

36. Tetradecenoate transport via facilitated irreversible diffusion (extracellular to periplasm)
   Tetradecenoate (n-C14:1) [extracellular space] → Tetradecenoate (n-C14:1) [periplasm]
   Genes: fadL

37. Tetracycline transport via TolC system
   H+ [periplasm] + Tetracycline [periplasm] → H+ [cytosol] + Tetracycline [extracellular space]
   Genes: acrA and acrD and tolC

38. Uridine transport via diffusion (extracellular to periplasm)
   Uridine [extracellular space] ⇌ Uridine [periplasm]
   Genes: tsx

39. Cob(1)alamin transport via ton system (extermal)
   Cob(I)alamin [extracellular space] + H+ [periplasm] → Cob(I)alamin [periplasm] + H+ [cytosol]
   Genes: ECED1_4675 and exbB and tonB and exbD

40. Cobinamide transport via ton system (extermal)
   Cobinamide [extracellular space] + H+ [periplasm] → Cobinamide [periplasm] + H+ [cytosol]
   Genes: ECED1_4675 and exbB and tonB and exbD

41. Adenosylcobalimin transport via ton system (extermal)
   Adenosylcobalamin [extracellular space] + H+ [periplasm] → Adenosylcobalamin [periplasm] + H+ [cytosol]
   Genes: ECED1_4675 and exbB and tonB and exbD

42. 4-hydroxyphenylacetate transport via diffusion (extracellular to periplasm)
   4-Hydroxyphenylacetate [extracellular space] ⇌ 4-Hydroxyphenylacetate [periplasm]
   Genes: phoE or ompF or ompC

43. Novobiocin transport via diffusion (extracellular to periplasm)
   Novobiocin [extracellular space] ⇌ Novobiocin [periplasm]
   Genes: none (spontaneous)

44. Novobiocin transport via TolC system
   H+ [periplasm] + Novobiocin [periplasm] → H+ [cytosol] + Novobiocin [extracellular space]
   Genes: acrA and acrD and tolC

45. Rifampin transport via diffusion (extracellular to periplasm)
   Rifampin [extracellular space] ⇌ Rifampin [periplasm]
   Genes: none (spontaneous)

46. Rifampin transport via TolC system
   H+ [periplasm] + Rifampin [periplasm] → H+ [cytosol] + Rifampin [extracellular space]
   Genes: acrA and acrD and tolC

Genes: lamB, yjhA, ompF, ompC, tsx, acrA, acrD, tolC, fhuE, tonB, exbD, exbB, cusC, cusF, cusB, cusA, fecA, fadL, fiu, cirA, fhuA, ECED1_4675, phoE

Subsystem: Transport, Outer Membrane